A compound

Properties:
- Formula: C6H4Cl2O
- Exact mass: 161.9639
- Mol weight: 163.00

Reactions:
- 2,4,5-Trichloro-2,5-cyclohexadiene-1-ol <=> this compound + Hydrochloric acid (R05484)

Pathways:
- Chlorocyclohexane and chlorobenzene degradation (map00361)
- Microbial metabolism in diverse environments (map01120)

The compound described above: 2,5-Dichlorophenol
KEGG compound C06602
Also called: 2,5-DCP

Cross-references:
- CAS: 583-78-8
- PubChem: 8828
- ChEBI: 27929
- NIKKAJI: J1.634I
